SLC24A2 (Homo sapiens): relations recorded in HumanCyc
These relations were computed from reaction records, so a cited paper may support only one of the underlying steps.

SLC24A2 catalyses a step that follows the step catalysed by HCN1; HCN2; HCN3; HCN4; MFSD4B; NALCN; SCLT1; SCN10A; SCN11A; SCN1A; SCN1B; SCN2A; SCN2B; SCN3A; SCN3B; SCN4A; SCN4B; SCN5A; SCN7A; SCN9A; SCNN1A; SCNN1B; SCNN1D; SCNN1G; SLC10A1.
SLC24A2 catalyses a step that follows the step catalysed by SLC17A1 [PMID 8815811, 9478004, 10484410, 10662833, 11294880, 12379639 and 4 more]; SLC17A2 [PMID 8815811, 9478004, 10484410, 10662833, 11294880, 12379639 and 4 more]; SLC17A3 [PMID 8815811, 9478004, 10484410, 10662833, 11294880, 12379639 and 4 more]; SLC1A1 [PMID 7914198, 9478004, 10484410, 10662833, 11294880, 12379639 and 2 more]; SLC1A2 [PMID 7521911, 9478004, 10484410, 10662833, 11294880, 12379639 and 2 more]; SLC1A3; SLC1A4 [PMID 9478004, 10484410, 10662833, 11294880, 11824937, 12379639 and 3 more]; SLC1A5 [PMID 8702519, 9478004, 10484410, 10662833, 11294880, 12379639 and 2 more]; SLC1A6 [PMID 9478004, 10484410, 10662833, 11294880, 12379639, 14530974 and 1 more]; SLC20A1 [PMID 8041748, 8815811, 9478004, 10484410, 10662833, 11294880 and 6 more]; SLC20A2 [PMID 12205090, 29216956]; SLC23A1 [PMID 9478004, 10471399, 10484410, 10556483, 10556521, 10631088 and 8 more]; SLC23A2; SLC24A1; SLC28A2 [PMID 9435697, 9478004, 10484410, 10662833, 11294880, 12379639 and 2 more]; SLC34A1; SLC34A2 [PMID 8815811, 9478004, 10484410, 10610722, 10662833, 11294880 and 7 more]; SLC34A3 [PMID 8815811, 9478004, 10484410, 10662833, 11294880, 12379639 and 4 more]; SLC38A1 [PMID 1348489, 1376926, 7534987, 8954799, 9478004, 10391915 and 15 more]; SLC38A2 [PMID 1348489, 7534987, 8954799, 9478004, 10484410, 10662833 and 13 more]; SLC38A5 [PMID 9478004, 10484410, 10662833, 10823827, 11294880, 12379639 and 3 more]; SLC44A1; SLC4A10 [PMID 9478004, 10484410, 10662833, 11294880, 12379639, 14722772 and 1 more]; SLC4A11; SLC4A5 [PMID 9235899, 9478004, 9651366, 9856482, 10347222, 10362779 and 10 more].
SLC24A2 catalyses a step that follows the step catalysed by SLC4A8 [PMID 9478004, 10484410, 10662833, 11133997, 11294880, 12379639 and 2 more]; SLC5A1 [PMID 1372904, 2490366, 7537337, 7789985, 8063771, 8559252 and 16 more]; SLC5A10 [PMID 1372904, 1415574, 7537337, 7789985, 8282810, 9478004 and 9 more]; SLC5A11 [PMID 1372904, 7537337, 7789985, 9478004, 10484410, 10662833 and 7 more]; SLC5A2 [PMID 1372904, 1415574, 7537337, 7789985, 8282810, 9478004 and 9 more]; SLC5A3 [PMID 1372904, 1415574, 2490366, 7537337, 7789985, 8063771 and 20 more]; SLC5A4; SLC5A5 [PMID 1372904, 2490366, 7537337, 7789985, 8063771, 8559252 and 14 more]; SLC5A7 [PMID 9478004, 10484410, 10662833, 11027560, 11068039, 11294880 and 3 more]; SLC5A9 [PMID 1372904, 1415574, 7537337, 7789985, 8282810, 9478004 and 10 more]; SLC6A1 [PMID 9478004, 10484410, 10662833, 11294880, 12379639, 12719981 and 1 more]; SLC6A11 [PMID 9478004, 10484410, 10662833, 11294880, 12379639, 12719981 and 1 more]; SLC6A12 [PMID 9478004, 10484410, 10662833, 11294880, 12379639, 12719981 and 1 more]; SLC6A13 [PMID 9478004, 10484410, 10662833, 11294880, 12379639, 12719981 and 1 more]; SLC6A18 [PMID 19478081]; SLC6A2 [PMID 9478004, 10484410, 10662833, 11294880, 12379639, 12719981 and 1 more]; SLC6A3 [PMID 9478004, 10484410, 10662833, 11294880, 12379639, 12719981 and 1 more]; SLC6A4 [PMID 9478004, 10484410, 10662833, 11294880, 12379639, 12719981 and 1 more]; SLC6A5 [PMID 9478004, 10484410, 10662833, 11294880, 12379639, 12719981 and 1 more]; SLC6A6 [PMID 1324004, 2206910, 8010975, 9478004, 10484410, 10662833 and 8 more]; SLC6A7 [PMID 9478004, 10484410, 10662833, 11294880, 12379639, 12719981 and 1 more]; SLC6A8 [PMID 7953292, 9478004, 10484410, 10662833, 11294880, 12379639 and 2 more]; SLC6A9; SLC9A1 [PMID 2536298, 2581505, 7631746, 7759094, 8199403, 8595899 and 9 more]; SLC9A2 [PMID 2536298, 2581505, 7631746, 7759094, 8199403, 8595899 and 9 more].
SLC24A2 catalyses a step that follows the step catalysed by SLC9A3 [PMID 2536298, 2581505, 7631746, 7759094, 8199403, 8595899 and 9 more]; SLC9A4 [PMID 2536298, 2581505, 7631746, 7759094, 8199403, 8595899 and 9 more]; SLC9A5; SLC9A6; SLC9A7 [PMID 9478004, 10484410, 10662833, 11279194, 11294880, 12379639 and 2 more]; SLC9A8 [PMID 9478004, 10484410, 10662833, 11279194, 11294880, 12379639 and 2 more]; SLC9A9; SLC9C1; SLC9C2.
SLC24A2 catalyses a step that precedes the step catalysed by HCN1; HCN2; HCN3; HCN4; MFSD4B; NALCN; SCLT1; SCN10A; SCN11A; SCN1A; SCN1B; SCN2A; SCN2B; SCN3A; SCN3B; SCN4A; SCN4B; SCN5A; SCN7A; SCN9A; SCNN1A; SCNN1B; SCNN1D; SCNN1G; SLC10A1.
SLC24A2 catalyses a step that precedes the step catalysed by SLC17A1 [PMID 8815811, 9478004, 10484410, 10662833, 11294880, 12379639 and 4 more]; SLC17A2 [PMID 8815811, 9478004, 10484410, 10662833, 11294880, 12379639 and 4 more]; SLC17A3 [PMID 8815811, 9478004, 9856482, 10484410, 10662833, 11294880 and 8 more]; SLC1A1 [PMID 7914198, 9478004, 10484410, 10662833, 11294880, 12379639 and 2 more]; SLC1A2 [PMID 7521911, 9478004, 10484410, 10662833, 11294880, 12379639 and 2 more]; SLC1A3; SLC1A4 [PMID 9478004, 10484410, 10662833, 11294880, 11824937, 12379639 and 3 more]; SLC1A5 [PMID 8702519, 9478004, 10484410, 10662833, 11294880, 12379639 and 2 more]; SLC1A6 [PMID 9478004, 10484410, 10662833, 11294880, 12379639, 14530974 and 1 more]; SLC20A1 [PMID 8041748, 8815811, 9478004, 10484410, 10662833, 11294880 and 6 more]; SLC20A2 [PMID 12205090, 29216956]; SLC23A1 [PMID 9478004, 10471399, 10484410, 10556483, 10556521, 10631088 and 8 more]; SLC23A2; SLC24A1; SLC28A2 [PMID 9435697, 9478004, 10484410, 10662833, 11294880, 12379639 and 2 more]; SLC34A1; SLC34A2 [PMID 8815811, 9478004, 10484410, 10610722, 10662833, 11294880 and 7 more]; SLC34A3 [PMID 8815811, 9478004, 10484410, 10662833, 11294880, 12379639 and 4 more]; SLC38A1 [PMID 1348489, 1376926, 7534987, 8954799, 9478004, 10391915 and 15 more]; SLC38A2 [PMID 1348489, 7534987, 8954799, 9478004, 10484410, 10662833 and 13 more]; SLC38A5 [PMID 9478004, 10484410, 10662833, 10823827, 11294880, 12379639 and 3 more]; SLC44A1; SLC4A10 [PMID 9478004, 10484410, 10662833, 11294880, 12379639, 14722772 and 1 more]; SLC4A11; SLC4A5 [PMID 9235899, 9478004, 9651366, 9856482, 10347222, 10362779 and 10 more].
SLC24A2 catalyses a step that precedes the step catalysed by SLC4A8 [PMID 9478004, 10484410, 10662833, 11133997, 11294880, 12379639 and 2 more]; SLC5A1 [PMID 1372904, 2490366, 7537337, 7789985, 8063771, 8559252 and 16 more]; SLC5A10 [PMID 1372904, 1415574, 7537337, 7789985, 8282810, 9478004 and 9 more]; SLC5A11 [PMID 1372904, 7537337, 7789985, 9478004, 10484410, 10662833 and 7 more]; SLC5A2 [PMID 1372904, 1415574, 7537337, 7789985, 8282810, 9478004 and 9 more]; SLC5A3 [PMID 1372904, 1415574, 2490366, 7537337, 7789985, 8063771 and 20 more]; SLC5A4; SLC5A5 [PMID 1372904, 2490366, 7537337, 7789985, 8063771, 8559252 and 14 more]; SLC5A7 [PMID 9478004, 10484410, 10662833, 11027560, 11068039, 11294880 and 3 more]; SLC5A9 [PMID 1372904, 1415574, 7537337, 7789985, 8282810, 9478004 and 10 more]; SLC6A1 [PMID 9478004, 10484410, 10662833, 11294880, 12379639, 12719981 and 1 more]; SLC6A11 [PMID 9478004, 10484410, 10662833, 11294880, 12379639, 12719981 and 1 more]; SLC6A12 [PMID 9478004, 10484410, 10662833, 11294880, 12379639, 12719981 and 1 more]; SLC6A13 [PMID 9478004, 10484410, 10662833, 11294880, 12379639, 12719981 and 1 more]; SLC6A18 [PMID 19478081]; SLC6A2 [PMID 9478004, 10484410, 10662833, 11294880, 12379639, 12719981 and 1 more]; SLC6A3 [PMID 9478004, 10484410, 10662833, 11294880, 12379639, 12719981 and 1 more]; SLC6A4 [PMID 9478004, 10484410, 10662833, 11294880, 12379639, 12719981 and 1 more]; SLC6A5 [PMID 9478004, 10484410, 10662833, 11294880, 12379639, 12719981 and 1 more]; SLC6A6 [PMID 1324004, 2206910, 8010975, 9478004, 10484410, 10662833 and 8 more]; SLC6A7 [PMID 9478004, 10484410, 10662833, 11294880, 12379639, 12719981 and 1 more]; SLC6A8 [PMID 7953292, 9478004, 10484410, 10662833, 11294880, 12379639 and 2 more]; SLC6A9; SLC9A1 [PMID 2536298, 2581505, 7631746, 7759094, 8199403, 8595899 and 9 more]; SLC9A2 [PMID 2536298, 2581505, 7631746, 7759094, 8199403, 8595899 and 9 more].
SLC24A2 catalyses a step that precedes the step catalysed by SLC9A3 [PMID 2536298, 2581505, 7631746, 7759094, 8199403, 8595899 and 9 more]; SLC9A4 [PMID 2536298, 2581505, 7631746, 7759094, 8199403, 8595899 and 9 more]; SLC9A5; SLC9A6 [PMID 9478004, 9856482, 10662833, 11294880, 11940519, 12379639 and 7 more]; SLC9A7 [PMID 9478004, 9856482, 10484410, 10662833, 11279194, 11294880 and 6 more]; SLC9A8 [PMID 9478004, 9856482, 10484410, 10662833, 11279194, 11294880 and 5 more]; SLC9A9 [PMID 9478004, 9856482, 10662833, 11294880, 12379639, 15522866 and 3 more]; SLC9C1; SLC9C2.
SLC24A2 controls transport of the chemical calcium(2+) [PMID 9478004, 9856482, 10484410, 10662833, 11294880, 12379639 and 3 more]; sodium(1+) [PMID 9478004, 9856482, 10662833, 11294880, 12379639, 16357253 and 1 more].